# Trifunctional enzyme, mitochondrial

Organism: Homo sapiens

## Subunits
Trifunctional enzyme subunit alpha, mitochondrial (HADHA, UniProt P40939), 4 copies, EC 4.2.1.17; 1.1.1.211. Bifunctional subunit.
Trifunctional enzyme subunit beta, mitochondrial (HADHB, UniProt P55084), 4 copies, EC 2.3.1.16

## Reactions catalysed
3-Hydroxyhexadecanoyl-CoA <=> (2E)-Hexadecenoyl-CoA + Water
3-Hydroxyhexadecanoyl-CoA + NAD <=> 3-Oxohexadecanoyl-CoA + NADH + Hydrogen Ion
3-Hydroxytetradecanoyl-CoA <=> (2E)-Tetradecenoyl-CoA + Water
3-Hydroxytetradecanoyl-CoA + NAD <=> 3-Oxotetradecanoyl-CoA + NADH + Hydrogen Ion
3-Hydroxydodecanoyl-CoA + NAD <=> 3-Oxododecanoyl-CoA + NADH + Hydrogen Ion
3-Hydroxydecanoyl-CoA <=> (2E)-Decenoyl-CoA + Water
3-Hydroxydecanoyl-CoA + NAD <=> 3-Oxodecanoyl-CoA + Hydrogen Ion + NADH
3-Hydroxyoctanoyl-CoA <=> (2E)-Octenoyl-CoA + Water
3-Hydroxyoctanoyl-CoA + NAD <=> 3-Oxooctanoyl-CoA + Hydrogen Ion + NADH
3-Hydroxyhexanoyl-CoA + NAD <=> 3-Oxohexanoyl-CoA + NADH + Hydrogen Ion
3-Hydroxybutyryl-CoA + NAD <=> Acetoacetyl-CoA + NADH + Hydrogen Ion